Caption: Biosynthesis pathway of PG and PE. Synthesis of both PG and PE begins by converting glycerol-3-phosphate to phosphatidic acid and thence into CDP-diglyceride, at which point the two pathways branch. For PE, CDP-diglyceride is converted into phosphatidyl serine and then into PE. The PG synthetic path converts the CDP-diglyceride into phosphatidylglycerol phosphate and then into PG.
Paper: From Host to Phage Metabolism: Hot Tales of Phage T4’s Takeover of E. coli. Elizabeth Kutter, et al. Viruses. 2018 Jul;10(7):387. PMC6071114, F8
Pathway figure: Biosynthesis pathway of PG and PE
